Biotransformation rule bt0225: Bisphenol A derivative -> 1,2-bis(4-Hydroxyphenyl)-2-propanol derivative (EAWAG-BBD)

Aerobic Likelihood: Neutral
EAWAG-BBD Reaction(s):
- Bisphenol A (CC(C)(c1ccc(O)cc1)c1ccc(O)cc1) + NADH + H+ + O2 => 1,2-bis(4-Hydroxyphenyl)-2-propanol (CC(O)(Cc1ccc(O)cc1)c1ccc(O)cc1) + NAD+ + H2O; catalysed by bisphenol A hydroxylase B (EC 1.14.13.-); via [Phenonium ion]; reference: Spivack J, Leib TK, Lobos JH. J Biol Chem (1994) 269(10): 7323-9.
- 2,2-bis(4-Hydroxyphenyl)-1-propanol (CC(CO)(c1ccc(O)cc1)c1ccc(O)cc1) + NADH + H+ + O2 => 2,3-bis(4-Hydroxyphenyl)-1,2-propanediol (OCC(O)(Cc1ccc(O)cc1)c1ccc(O)cc1) + NAD+ + H2O; catalysed by 2,2-bis(4-hydroxyphenyl)-1-propanol hydroxylase (EC 1.14.13.-); reference: Spivack J, Leib TK, Lobos JH. J Biol Chem (1994) 269(10): 7323-9.
Enzymes whose known reactions match this rule in silico (enviLink):  (EC 1.14.-.-); 2,2-bis(4-hydroxyphenyl)-1-propanol hydroxylase (EC 1.14.13.-).